hydroxyhydroquinone
organism not stated, Comparative Toxicogenomics Database, MeSH C013038

Hydroxyhydroquinone results in decreased susceptibility to protein:
- IFNG (PMID 3422522)

Interactions in context:
- CAT protein results in decreased susceptibility to hydroxyhydroquinone (PMID 2020971, 21859636)
- MPO protein results in increased activity of hydroxyhydroquinone (PMID 10368308)
